PdxW - Vibrionales
Vibrionales, RegPrecise 3

Biological process: Pyridoxine/pyridoxal homeostasis
Effector: Pyridoxal-5-phosphate
Regulator family: GntR/MocR
Regulator type: Transcription factor
Genomes: Vibrio vulnificus CMCP6 (1 genes); Vibrio parahaemolyticus RIMD 2210633 (1 genes); Vibrio angustum S14 (1 genes); Vibrio shilonii AK1 (1 genes); Vibrio splendidus LGP32 (1 genes); Vibrio harveyi ATCC BAA-1116 (1 genes)
Most common sites: AATTGGATCTAA-(11)-AATTGGACCTTA-(2)-GCTAGACCAATT, AATTGGATCCAT-(11)-AAGTGGCTCTCT-(2)-AAGCTACCAGTT, AACTGGATCCAT-(11)-AACTGGCTCTTA-(3)-ACAGTACCAAAG, AACTGGATCCAC-(11)-ATTTGGACCTAA-(2)-AGAGTACCAAAT, AACTGGATCCAA-(11)-AAGTGGCTCTAT-(2)-AATAGACCAGTT, AACTGGATCCAT-(11)-AACTGGCTCTCT-(2)-AAGCTACCAGTT

Regulated gene orthologs, most conserved first:
- pdxO (Pyridoxamine 5'-phosphate oxidase-related, FMN-binding): 6 of 6 genomes (VV20777, VPA1238, VAS14_14934, VSAK1_18724, VS_II0336, VIBHAR_05333)
